Signaling Pathways of AXL Receptor Tyrosine Kinase Contribute to the Pathogenetic Mechanisms of Glioblastoma
Signaling Pathways of AXL Receptor Tyrosine Kinase Contribute to the Pathogenetic Mechanisms of Glioblastoma. Alberto Repici, et al. Cells. 2024 Feb;13(4). PMC10886920, F1

The basic structure and signaling pathway of AXL

Candidate Homo sapiens genes, from OCR of the figure and alias matching: AXL, GAS6, RAF1, STAT1, STAT3, MTOR, MMP9
